IFN-induced signaling through the JAK-STAT pathway
Hepatitis C, Innate Immunity and Alcohol: Friends or Foes?. Natalia A. Osna, et al. Biomolecules. 2015 Mar;5(1):76-94. PMC4384112, F3

Automatic matches of the figure's words to Homo sapiens gene names (unchecked): IFNAR1, IFNAR2, TYK2, JAK1, PIAS1, IRF9
